A logical model

Compartments: extracellular; cytosol

Species
- IL4e: symbol S_3; in extracellular; fixed. Name: Interleukin-4 - environmental Gene Name: IL4 UNIPROT ID: P05112 Gene ID: 3565
- IFNGe: symbol S_4; in extracellular; fixed. Name: Interferon gamma - environmental Gene Name: IFNG UNIPROT ID: P01579 Gene ID: 3458
- IL10e: symbol S_6; in extracellular; fixed. Name: Interleukin-10 - environmental Gene Name: IL10 UNIPROT ID: P22301 Gene ID: 3586
- IL21e: symbol S_8; in extracellular; fixed. Name: Interleukin-21 - environmental Gene Name: IL21 UNIPROT ID: Q9HBE4 Gene ID: 59067
- TGFBe: symbol S_10; in extracellular; fixed. Name: Transforming growth factor beta-1 - environmental Gene Name: TGFB1 UNIPROT ID: P01137 Gene ID: 7040
- IL2e: symbol S_12; in extracellular; fixed. Name: Interleukin-2 - environmental Gene Name: IL2 UNIPROT ID: P60568 Gene ID: 3558
- BCL6: symbol S_1; in cytosol; initial 0; levels 0-1. Name: B-cell lymphoma 6 protein Gene Name: BCL6 UNIPROT ID: P41182 Gene ID: 604
- IL2: symbol S_2; in cytosol; initial 0; levels 0-1. Name: Interleukin-2 Gene Name: IL2 UNIPROT ID: P60568 Gene ID: 3558
- IL21: symbol S_5; in cytosol; initial 0; levels 0-1. Name: Interleukin-21 Gene Name: IL21 UNIPROT ID: Q9HBE4 Gene ID: 59067
- RORGT: symbol S_7; in cytosol; initial 0; levels 0-1. Name: Nuclear receptor ROR-gamma Gene Name: RORC UNIPROT ID: P51449 Gene ID: 6097
- IL10: symbol S_9; in cytosol; initial 0; levels 0-1. Name: Interleukin-10 Gene Name: IL10 UNIPROT ID: P22301 Gene ID: 3586
- GATA3: symbol S_11; in cytosol; initial 0; levels 0-1. Name: Trans-acting T-cell-specific transcription factor GATA-3 Gene Name: GATA3 UNIPROT ID: P23771 Gene ID: 2625
- TGFB: symbol S_13; in cytosol; initial 0; levels 0-1. Name: Transforming growth factor beta-1 Gene Name: TGFB1 UNIPROT ID: P01137 Gene ID: 7040
- IL9: symbol S_14; in cytosol; initial 0; levels 0-1. Name: Interleukin-9 Gene Name: IL9 UNIPROT ID: P15248 Gene ID: 3578
- FOXP3: symbol S_15; in cytosol; initial 0; levels 0-1. Name: Forkhead box protein P3 Gene Name: FOXP3 UNIPROT ID: Q9BZS1 Gene ID: 50943
- TBET: symbol S_16; in cytosol; initial 0; levels 0-1. Name: T-box transcription factor TBX21 Gene Name: TBX21 UNIPROT ID: Q9UL17 Gene ID: 30009
- IL4: symbol S_17; in cytosol; initial 0; levels 0-1. Name: Interleukin-4 Gene Name: IL4 UNIPROT ID: P05112 Gene ID: 3565
- IFNG: symbol S_18; in cytosol; initial 0; levels 0-1. Name: Interferon gamma Gene Name: IFNG UNIPROT ID: P01579 Gene ID: 3458

Logical rules
- BCL6: level 1 if S_5 = 1 and not (S_2 = 1 or S_16 = 1 or S_13 = 1); otherwise 0
   inputs: IL2 (inhibits), TBET (inhibits), IL21 (activates), TGFB (inhibits)
   IL21 activates BCL6. IL2, TBET, and TGFB are negative regulators of BCL6 that express dominance over IL21.
- IL2: level 1 if S_12 = 1 and not (S_5 = 1 or S_18 = 1 or S_9 = 1) or S_2 = 1 and not (S_5 = 1 or S_15 = 1 or S_18 = 1 or S_9 = 1); otherwise 0
   inputs: FOXP3 (inhibits), IL2 (activates), IL10 (inhibits), IFNG (inhibits), IL2e (activates), IL21 (inhibits)
   IL2 and IL2e are both positive regulators of IL2. IL21, IL10, and IFNG inhibit IL2 and express dominance over IL2 and IL2e. FOXP3 is a negative regulator of IL2 which also is dominant over IL2.
- IL21: level 1 if S_8 = 1 and not (S_17 = 1 or S_18 = 1 or S_2 = 1 or S_14 = 1 or S_9 = 1) or S_1 = 1 and not (S_17 = 1 or S_18 = 1 or S_2 = 1 or S_14 = 1 or S_9 = 1) or S_7 = 1 and not (S_17 = 1 or S_18 = 1 or S_2 = 1 or S_14 = 1 or S_9 = 1) or S_5 = 1 and not (S_17 = 1 or S_18 = 1 or S_2 = 1 or S_14 = 1 or S_9 = 1); otherwise 0
   inputs: IL2 (inhibits), IL21e (activates), IL10 (inhibits), RORGT (activates), IL9 (inhibits), IFNG (inhibits), BCL6 (activates), IL4 (inhibits), IL21 (activates)
   RORGT, BCL6, IL21, and IL21e are positive regulators of IL21. IL4, IL9, IL2, IL10, and IFNG are negative regulators of IL21 that express dominance over BCL6, RORGT, IL21, and IL21e.
- RORGT: level 1 if S_5 = 1 and S_13 = 1 and not (S_16 = 1 or S_11 = 1 or S_1 = 1 or S_15 = 1); otherwise 0
   inputs: FOXP3 (inhibits), GATA3 (inhibits), TBET (inhibits), BCL6 (inhibits), IL21 (activates), TGFB (activates)
   IL21 activates RORGT in conjunction with TGFB. BCL6, FOXP3, GATA3, and TBET are inhibitors of RORGT which express dominance over IL21.
- IL10: level 1 if S_9 = 1 and (S_11 = 1 or S_18 = 1 or S_5 = 1 or S_13 = 1) or S_6 = 1; otherwise 0
   inputs: GATA3 (activates), IL10 (activates), IFNG (activates), IL10e (activates), IL21 (activates), TGFB (activates)
   IL10 activates itself in conjunction with either GATA3, IFNG, IL21, or TGFB. IL10e also activates IL10.
- GATA3: level 1 if S_17 = 1 and S_2 = 1 and not (S_16 = 1 or S_1 = 1 or S_13 = 1 or S_18 = 1 or S_5 = 1) or S_11 = 1 and not (S_16 = 1 or S_1 = 1 or S_13 = 1 or S_18 = 1 or S_5 = 1); otherwise 0
   inputs: IL2 (activates), GATA3 (activates), TBET (inhibits), IFNG (inhibits), BCL6 (inhibits), IL4 (activates), IL21 (inhibits), TGFB (inhibits)
   GATA3 activates itself. IL2 is a positive regulator of GATA3 which acts in conjunction with IL4. BCL6, IFNG, IL21, TBET, and TGFB are all inhibitors of GATA3 which express dominance over GATA3 and IL4.
- TGFB: level 1 if S_10 = 1 or S_15 = 1 and not (S_5 = 1) or S_13 = 1 and not (S_5 = 1); otherwise 0
   inputs: FOXP3 (activates), TGFBe (activates), IL21 (inhibits), TGFB (activates)
   FOXP3, TGFB, and TGFBe all activate TGFB. IL21 is a negative regulator of TGFB which expresses dominance over FOXP3 and TGFB.
- IL9: level 1 if S_17 = 1 and (S_2 = 1 and S_9 = 1 or S_13 = 1) and not (S_5 = 1 or S_18 = 1); otherwise 0
   inputs: IL2 (activates), IL10 (activates), IFNG (inhibits), IL4 (activates), IL21 (inhibits), TGFB (activates)
   IL4 activates IL9 in the presence of TGFB, or in conjunction with either IL10 or IL2. IFNG and IL21 are inhibitors of IL9 which express dominance over IL4.
- FOXP3: level 1 if S_2 = 1 and (S_15 = 1 or S_13 = 1) and not (S_5 = 1 or S_7 = 1); otherwise 0
   inputs: FOXP3 (activates), IL2 (activates), RORGT (inhibits), IL21 (inhibits), TGFB (activates)
   IL2 activates FOXP3 in conjunction with either FOXP3 or TGFB. IL21 and RORGT inhibit FOXP3 and express dominance over IL2.
- TBET: level 1 if S_18 = 1 and not (S_14 = 1 or S_11 = 1 or S_1 = 1 or S_5 = 1 or S_17 = 1) or S_16 = 1 and not (S_14 = 1 or S_11 = 1 or S_1 = 1 or S_5 = 1 or S_17 = 1); otherwise 0
   inputs: GATA3 (inhibits), TBET (activates), IL9 (inhibits), IFNG (activates), BCL6 (inhibits), IL4 (inhibits), IL21 (inhibits)
   TBET and IFNG activate TBET. BCL6, GATA3, IL21, IL4, and IL9 are inhibitors of TBET which express dominance over IFNG and TBET.
- IL4: level 1 if S_3 = 1 and not (S_5 = 1 or S_18 = 1) or S_11 = 1 and (S_2 = 1 or S_17 = 1) and not (S_16 = 1 or S_5 = 1 or S_18 = 1); otherwise 0
   inputs: IL2 (activates), GATA3 (activates), TBET (inhibits), IL4e (activates), IFNG (inhibits), IL4 (activates), IL21 (inhibits)
   IL4e activates IL4. GATA3 is a positive regulator of IL4 which acts in conjunction with either IL2 or IL4. IFNG and IL21 are inhibitors of IL4 which express dominance over IL4e and GATA3. TBET is a negative regulator of IL4 which is dominant over GATA3.
- IFNG: level 1 if S_4 = 1 and not (S_5 = 1 or S_17 = 1 or S_9 = 1 or S_14 = 1) or S_16 = 1 and not (S_5 = 1 or S_17 = 1 or S_1 = 1 or S_9 = 1 or S_14 = 1 or S_13 = 1 or S_11 = 1) or S_18 = 1 and not (S_5 = 1 or S_17 = 1 or S_1 = 1 or S_9 = 1 or S_14 = 1 or S_13 = 1 or S_11 = 1); otherwise 0
   inputs: GATA3 (inhibits), IL10 (inhibits), IFNGe (activates), TBET (activates), IL9 (inhibits), IFNG (activates), BCL6 (inhibits), IL4 (inhibits), IL21 (inhibits), TGFB (inhibits)
   TBET, IFNG, and IFNGe activate IFNG. TGFB, BCL6, and GATA3 are inhibitors of IFNG which express dominance over IFNG and TBET. IL10, IL21, IL4, and IL9 are negative regulators of IFNG which express dominance over IFNG, IFNGe, and TBET.

This is CD4+ T Cell Differentiation and Plasticity (SBML model, repository sybila/biodivine-boolean-models).

Publication: PMID 26090929

CD4+ T cells orchestrate the adaptive immune response in vertebrates. While both experimental and modeling work has been conducted to understand the molecular genetic mechanisms involved in CD4+ T cell responses and fate attainment, the dynamic role of intrinsic (produced by CD4+ T lymphocytes) versus extrinsic (produced by other cells) components remains unclear, and the mechanistic and dynamic understanding of the plastic responses of these cells remains incomplete. In this work, we studied a regulatory network for the core transcription factors involved in CD4+ T cell-fate attainment. We first show that this core is not sufficient to recover common CD4+ T phenotypes. We thus postulate a minimal Boolean regulatory network model derived from a larger and more comprehensive network that is based on experimental data. The minimal network integrates transcriptional regulation, signaling pathways and the micro-environment. This network model recovers reported configurations of most of the characterized cell types (Th0, Th1, Th2, Th17, Tfh, Th9, iTreg, and Foxp3-independent T regulatory cells). This transcriptional-signaling regulatory network is robust and recovers mutant configurations that have been reported experimentally. Additionally, this model recovers many of the plasticity patterns documented for different T CD4+ cell types, as summarized in a cell-fate map. We tested the effects of various micro-environments and transient perturbations on such transitions among CD4+ T cell types. Interestingly, most cell-fate transitions were induced by transient activations, with the opposite behavior associated with transient inhibitions. Finally, we used a novel methodology was used to establish that T-bet, TGF-β and suppressors of cytokine signaling proteins are keys to recovering observed CD4+ T cell plastic responses. In conclusion, the observed CD4+ T cell-types and transition patterns emerge from the feedback between the intrinsic or intracellular regulatory core and the micro-environment. We discuss the broader use of this approach for other plastic systems and possible therapeutic interventions.